# Clindamycin Drug Metabolism Action Pathway (PW145277)

Organism: Homo sapiens
Category: Drug Action

## Compounds and other labels in the diagram
Clindamycin